# sigma factor FliA (fliA, PA1455); also called rpoF

Organism: Pseudomonas aeruginosa PAO1
Location: Cytoplasmic
General function: regulation of transcription, DNA-templated, positive regulation of cell motility, DNA-templated transcription, initiation
Specific function: DNA binding, DNA-directed RNA polymerase activity, sequence-specific DNA binding transcription factor activity